Pathway figure: Mechanism diagram of apoptosis regulated follicular atresia
Paper: Mechanisms of follicular atresia: focus on apoptosis, autophagy, and ferroptosis. Tongqing Zhang, et al. Front Endocrinol (Lausanne). 2025;16(NA). PMC12500450, F2
Candidate Homo sapiens genes, from OCR of the figure and alias matching: BAX, BAD, BCL2L11, FASLG, FOXO3, SMAD3, GDF9, FZD4, SMAD4

Caption: Mechanism diagram of apoptosis regulated follicular atresia. FSH regulates the PI3K/AKT/FOXO3 signaling pathway to inhibit apoptosis, while GDF9 upregulates SMAD3 transcription to promote apoptosis; Estrogen, Wnt and TGF-β signaling pathways inhibits apoptosis
